Target: EPN2
Organism: Homo sapiens
Identifier: O95208
Protein name: Epsin-2

Regulation collected from pathway and interaction resources:
1. FOXP3 (Forkhead box protein P3) regulates transcription of EPN2 [HTRIdb; PMID 20554955]
2. hsa-miR-335 targets the mRNA of EPN2 [miRTarBase; PMID 21618216]
3. Binding partners, no direction known: EPS15 [HPRD, LMPID; PMID 10567358]; UBC [HINT, InnateDB; PMID 19285159, 28190767, 31699778]; WBP2 [HINT, HuRI; PMID 27578003]

Intercellular roles and location: intracellular
NetPath pathways: Epidermal growth factor receptor (EGFR)